Pathway figure: Genetic Manipulation of Sirtuin 3 Causes Alterations of Key Metabolic Regulators in Melanoma
Paper: Genetic Manipulation of Sirtuin 3 Causes Alterations of Key Metabolic Regulators in Melanoma. Chandra K. Singh, et al. Front Oncol. 2021;11:676077. PMC8085490, F5
Possible Homo sapiens genes, matched automatically to the figure's text: USP13, TALDO1, IDH2, SUCLG1, MYC, PFKL, MDH2, NDFIP2, H2BC7, TINCR, C11orf98, SBNO1, BAX, STK11, SIRT3, FOXO3, GOT2, NDUFA9, ACSS2, HMGCS2, PGAM2, PDHA1, ACLY, UCP2, CDH4, PFKFB3, ACADL, MLYCD, GLS, CPS1, OTC, CP, PCK2, SIRT4, G6PD, SOD1, SIRT5

Caption: Gene network and canonical pathway analyses of glucose metabolism genes identified in response to SIRT3 knockdown (shSIRT3- SK-MEL-2). Differentially expressed genes from glucose metabolism PCR array with cut-off criteria of ≥1.96-fold change with statistically significant change were analyzed using IPA. (A) Gene network indicating complex interactions among SIRT3 modulated genes and with several cancer/melanoma-associated genes. (B) Canonical pathway showing the interaction of SIRT3 with some of the SIRT3-modulated genes along with other sirtuins. Genes are represented with green (downregulated) or red (upregulated) or no color (appeared during gene network analysis). Solid lines indicate robust interactions, and dashed lines are significant but less frequent.
